MNXR103510: RE1317

Reaction: NADH (MNXM10) + L Sorbose (MNXM729619) = L-iditol (MNXM3633) + NAD(+) (MNXM8)
Not balanced or not checked.
Compounds:
- NADH (MNXM10; chebi:57945), C21H27N7O14P2, charge -2, SMILES NC(=O)C1=CN([C@@H]2O[C@H](COP(=O)([O-])OP(=O)([O-])OC[C@H]3O[C@@H](N4C=NC5=C4N=CN=C5N)[C@H](O)[C@@H]3O)[C@@H](O)[C@H]2O)C=CC1
- L Sorbose (MNXM729619; biggM:srb__L)
- L-iditol (MNXM3633; chebi:18202), C6H14O6, charge 0, SMILES OC[C@H](O)[C@@H](O)[C@H](O)[C@@H](O)CO
- NAD(+) (MNXM8; chebi:57540), C21H26N7O14P2, charge -1, SMILES NC(=O)C1=CC=C[N+]([C@@H]2O[C@H](COP(=O)([O-])OP(=O)([O-])OC[C@H]3O[C@@H](N4C=NC5=C4N=CN=C5N)[C@H](O)[C@@H]3O)[C@@H](O)[C@H]2O)=C1

The same reaction in each source database:
- BiGG RE1317C (RE1317): H+ + Nicotinamide adenine dinucleotide - reduced + L Sorbose C6H12O6 = Nicotinamide adenine dinucleotide + L-Iditol; (2R,3S,4S,5R)-Hexane-1,2,3,4,5,6-hexol
